galactose metabolism (GALACTMETAB-PWY)

Organism: Pseudomonas aeruginosa PAO1
Source: PAMDB

Proteins:
UDP-glucose 4-epimerase (galE, PA1384); UTP--glucose-1-phosphate uridylyltransferase_ (galU, PA2023)

Metabolites:
Hydrogen ion; ADP; ATP; diphosphate; α-D-galactose; UDP-α-D-glucose; UDP-α-D-galactose; α-D-galactose 1-phosphate; α-D-glucopyranose 1-phosphate; UTP